# Carboxybiotin-carboxyl-carrier protein
KEGG compound C04419
Also called: [Biotin carboxyl-carrier protein]-carboxybiotin-N6-L-lysine; [Biotin carboxyl-carrier protein]-N6-carboxybiotinyl-L-lysine

## Properties
* Formula: C18H26N5O6SR2

## Reactions
* ATP + Holo-[carboxylase] + HCO3- <=> ADP + Orthophosphate + Carboxybiotin-carboxyl-carrier protein (R04385, EC 6.3.4.14)
* Acetyl-CoA + Carboxybiotin-carboxyl-carrier protein <=> Malonyl-CoA + Holo-[carboxylase] (R04386, EC 2.1.3.15)

## Comment
* Generic compound in reaction hierarchy

## Cross-references
* PubChem: 7051
